EC 1.2.3.4: oxalate oxidase (BRENDA) (part 4 of 4)
Reaction: oxalate + O2 + 2 H+ = 2 CO2 + H2O2

Cloning:
- expressed in Arabidopsis thaliana; Triticum aestivum [Wei 2015]
- expressed in Brassica napus; Triticum aestivum [Zou 2007]
- expressed in Brassica napus cultivar 84039M, the expression leads to considerably increased OXO activity and enhanced resistance to Sclerotinia sclerotiorum; Triticum aestivum [Dong 2008]
- expressed in Castanea dentata; Triticum aestivum [Welch 2007]
- expressed in cultured BY-2 cells of tobacco; Rhododendron mucronatum [Sakamoto 2015]
- expressed in Escherichia coli BL21; Gelatoporia subvermispora [Escutia 2005]
- expressed in Pichia pastoris; Triticum aestivum [Pan 2007]
- expressed in Pichia pastoris strain X-33; Gelatoporia subvermispora [Moussatche 2011]
- expressed in Pichia pastoris strain X33; Gelatoporia subvermispora [Moomaw 2014]
- expressed in Pichia pastoris X33; Hordeum vulgare [Whittaker 2002]
- expressed in Zea mays, expression in Zea mays leads to increased resistance against Ostrinia nubilalis; Triticum aestivum [Mao 2007]
- expression in Pichia pastoris; Gelatoporia subvermispora [Goodwin 2017]
- expression of cDNA in Escherichia coli; Triticum aestivum, Hordeum vulgare [Cassland 2004]
- expression of OXO in sunflower; Triticum aestivum [Hu 2003]
- into the pBI121 binary vector, the new construct pBI-OxO is transformed into Escherichia coli and then to Agrobacterium tumefaciens LBA4404, subsequently leaf discs of Nicotiana tabacum plants are transformed by culturing with Agrobacterium tumefaciens; Triticum aestivum [Wan 2009]
- mutant enzymes are expressed in Escherichia coli BL21(DE3) cells; Gelatoporia subvermispora [Moomaw 2013]
- recombinant barley oxalate oxidase expressed in Pichia pastoris (X33); Hordeum vulgare [Whittaker 2007]
- the mutant proteins expressed in Picha pastoris; Hordeum vulgare [Opaleye 2006]
- transgenic potato plants (original potato plant = Solanum tuberosum L. cultivar Maris Brad and Desiree) expressing the oxalate oxidase enzyme are produced unsing Agrobacterium (Agrobacterium tumefaciens strain LBA4404)-mediated transformation; Hordeum vulgare [Turhan 2005]

Purification:
- ammonium sulfate precipitation, column chromatography, and gel filtration; Costus pictus [Sathishraj 2012]
- ammonium sulfate precipitation, DEAE-Sephacel column chromatography, and Sephadex G-100 gel filtration; Sorghum bicolor [Bhambi 2007]
- ammonium sulfate, Sephadex G-200, DEAE-Sephacel; Sorghum bicolor [Singh 2002]
- anion exchange chromatography, pH precipitation, phosphocellulose chromatography, gel filtration; Gelatoporia subvermispora [Escutia 2005]
- anion exchange column chromatography and butyl Sepharose column chromatography; Gelatoporia subvermispora [Moomaw 2013]
- concanavalin A affinity chromatography, carboxymethyl-Sepharose column chromatography, and gel filtration; Bacillus subtilis, Hordeum vulgare, Gelatoporia subvermispora [Burrell 2007]
- DEAE-Sephacel column chromatography and Sephadex G-100 gel filtration; Hordeum vulgare [Chauhan 2013]
- DEAE-Sepharose column chromatography and butyl Sepharose column chromatography; Gelatoporia subvermispora [Moussatche 2011]
- DEAE-Sepharose column chromatography, and Sephadex G-25 gel filtration; Abortiporus biennis [Graz 2016]
- mutant proteins; Hordeum vulgare [Opaleye 2006]
- partially purified; Hordeum vulgare [Chipps 2005]
- Sephadex G-25 gel filtration; Oryza sativa [Li 2015]

Application:
- agriculture (expression of barley oxalate oxidase gene confers stable resistance against stem rot in productive and highly susceptible Brassica juncea cv Varuna under field conditions. Stable, single-copy transgenic lines exhibit a significant reduction in the rate of lesion expansion reproducibly over the three-generation i.e. T2, T3, and T4 respectively. The enhanced resistance in the transgenic lines correlated with high oxalate oxidase activity, accumulation of higher levels of H2O2, and robust activation of defense responsive genes upon infection by Sclerotinia sclerotiorum); Hordeum vulgare [Verma 2021]
- agriculture (overexpression of oxalate oxidase provides a new strategy for induction of antioxidative defense system against cellular ROS accumulation and for protection of crops from stress injury); Triticum aestivum [Wan 2009]
- analysis (membrane inlet mass spectrometry assay to directly measure initial rates of carbon dioxide formation and oxygen consumption in the presence and absence of hydrogen peroxide); Gelatoporia subvermispora [Goodwin 2017]
- industry (oxalate oxidase is useful for oxalic acid removal in industrial bleaching plant filtrates); Hordeum vulgare [Cassland 2010]
- industry (the enzyme is capable of removing oxalic acid from a variety of industrial bleaching filtrates); Hordeum vulgare [Winestrand 2011]
- industry (the oxalate oxidase from Costus pictus is used as a cheap source of oxalate oxidase enzyme which is used in oxalate determination in biological fluids); Costus pictus [Sathishraj 2012]
- medicine (colorimetric or UV-determination of oxalic acid in biological fluids and beverages); Hordeum vulgare [Kotsira 1997, Pundir 1993]
- medicine (immobilized oxalate oxidase to determine oxalate concentration in urine for diagnosis of various forms of hyperoxaluria); Amaranthus spinosus, Sorghum sp. [Pundir 1999, Satyapal 1993]
- medicine (oxalate oxidase is immobilized onto arylamine glass beads affixed on the surface of a plastic strip and employed for oxalate determination in urine and serum samples); Amaranthus spinosus [Godara 2008]
- synthesis (optimum culture conditions for production of oxalate oxidase are sucrose at 20 g/l, NH4Cl at 2 g/l, MnSO4 at 0.05 g/l and sodium oxalate as inducer at 5 g/l, fill up volume in shake flask at one tenth, incubation temperature of 30°C and initial medium pH of 6.5 and inoculum age of 18 h); Brucella intermedia [Kumar 2018]

Names used:
- Germin; Triticum aestivum, Hordeum vulgare, Zea mays, Avena sativa, Secale cereale, Triticum spelta, Costus pictus [Hu 2003, Betsche 2005, Borowski 2005, Pan 2007, Sathishraj 2012]
- germin-like oxidase; Triticum aestivum [Caliskan 2004]
- germin-like protein; Calotropis procera, Hordeum vulgare [Freitas 2017, Verma 2021]
- gl-OXO; Triticum aestivum [Caliskan 2004]
- glp1; Calotropis procera [Freitas 2017]
- GLP2; Calotropis procera [Freitas 2017]
- GLP2 (germin-like protein 2 has oxalate oxidase activity); Rhododendron mucronatum [Sakamoto 2015]
- HvOxo1; Hordeum vulgare [Cassland 2004]
- oxalate oxidase; Hordeum vulgare, Abortiporus biennis, Amaranthus spinosus, Triticum aestivum [Cassland 2010, Graz 2009, Godara 2008, Wan 2009]
- oxalate oxidase GF-2.8; Triticum aestivum [Yang 2019]
- oxalate: O2 oxidoreductase; Hordeum vulgare [Chauhan 2013]
- oxalate:oxygen oxidoreductase; Hordeum vulgare [Cassland 2010]
- OXO; Hordeum vulgare, Triticum aestivum, Sorghum bicolor, Abortiporus biennis, Costus pictus, Oryza sativa, Rhododendron mucronatum [Tamas 2004, Hu 2003, Opaleye 2006, Borowski 2005, Burrell 2007, Pan 2007, Bhambi 2007, Mao 2007, Zou 2007, Welch 2007, Dong 2008, Graz 2009, Wan 2009, Sathishraj 2012, Winestrand 2011, Chauhan 2013, Wakabayashi 2011, Zhang 2010, Graz 2016, Sakamoto 2015, Wei 2015]
- OXO-G (G-isoform); Gelatoporia subvermispora [Burrell 2007]
- OXO1 (isoform); Oryza sativa [Li 2015, Zhang 2013]
- OXO2 (isoform); Oryza sativa [Li 2015, Zhang 2013]
- OXO3 (isoform); Oryza sativa [Li 2015, Zhang 2013]
- OXO4 (isoform); Oryza sativa [Li 2015, Zhang 2013]
- OxOx; Hordeum vulgare, Gelatoporia subvermispora [Scarpellini 2008, Moussatche 2011, Moomaw 2013, Moomaw 2014, Goodwin 2017]
- TaOxo1; Triticum aestivum [Cassland 2004]
- TaOxo2; Triticum aestivum [Cassland 2004]

KM (mM):
- 0.8 oxalate wild type enzyme, pH and temperature not specified in the publication; Gelatoporia subvermispora [Moomaw 2013]
- 1.1 oxalate mutant enzyme D241A, pH and temperature not specified in the publication; Gelatoporia subvermispora [Moomaw 2013]
- 2 oxalate mutant enzyme A242E, pH and temperature not specified in the publication; Gelatoporia subvermispora [Moomaw 2013]

References:
[Whittaker 2002] Whittaker, M.M.; Whittaker, J.W. Characterization of recombinant barley oxalate oxidase expressed by Pichia pastoris (2002), J. Biol. Inorg. Chem., 7, 136-145.
[Pundir 1999] Pundir, C.S.; Goyal, L.; Thakur, M.; Bhargava, A.K. Immobilization of Amaranthus leaf oxalate oxidase on alkylamine glass (1999), Indian J. Biochem. Biophys., 36, 449-452.
[Kotsira 1997] Kotsira, V.P.; Clonis, Y.D. Oxalate oxidase from barley roots: purification to homogeneity and study of some molecular, catalytic, and binding properties (1997), Arch. Biochem. Biophys., 340, 239-249.
[Pundir 1993] Pundir, C.S.; Verma, U. Isolation, purification, immobilization of oxalate oxidase and its clinical applications (1993), Hindustan Antibiot. Bull., 35, 173-182.
[Satyapal 1993] Satyapal, S.K.S.; Pundir, C.S. An oxalate oxidase from grain sorghum leaf: use in determination of urinary oxalate (1993), Indian J. Clin. Biochem., 8, 63-67.
[Tamas 2004] Tamas, L.; Simonovicova, M.; Huttova, J.; Mistrik, I. Elevated oxalate oxidase activity is correlated with Al-induced plasma membrane injury and root growth inhibition in young barley roots (2004), Acta Physiol. Plant., 26, 85-93.
[Singh 2002] Singh, G.; Suman; Tanwar, D.N.; Pundir, C.S. Entrapment of sorghum root oxalate oxidase into polyvinyl alcohol membrane (2002), Indian J. Biochem. Biophys., 39, 397-400.
[Cassland 2004] Cassland, P.; Larsson, S.; Nilvebrant, N.O.; Jonsson, L.J. Heterologous expression of barley and wheat oxalate oxidase in an E. coli trxB gor double mutant (2004), J. Biotechnol., 109, 53-62.
[Hu 2003] Hu, X.; Bidney, D.L.; Yalpani, N.; Duvick, J.P.; Crasta, O.; Folkerts, O.; Lu, G. Overexpression of a gene encoding hydrogen peroxide-generating oxalate oxidase evokes defense responses in sunflower (2003), Plant Physiol., 133, 170-181.
[Caliskan 2004] Caliskan, M.; Turet, M.; Cuming, A.C. Formation of wheat (Triticum aestivum L.) embryogenic callus involves peroxide-generating germin-like oxalate oxidase (2004), Planta, 219, 132-140.
[Escutia 2005] Escutia, M.R.; Bowater, L.; Edwards, A.; Bottrill, A.R.; Burrell, M.R.; Polanco, R.; Vicuna, R.; Bornemann, S. Cloning and sequencing of two Ceriporiopsis subvermispora bicupin oxalate oxidase allelic isoforms: implications for the reaction specificity of oxalate oxidases and decarboxylases (2005), Appl. Environ. Microbiol., 71, 3608-3616.
[Betsche 2005] Betsche, T.; Fretzdorff, B. Biodegradation of oxalic acid from spinach using cereal radicles (2005), J. Agric. Food Chem., 53, 9751-9758.
[Opaleye 2006] Opaleye, O.; Rose, R.S.; Whittaker, M.M.; Woo, E.J.; Whittaker, J.W.; Pickersgill, R.W. Structural and spectroscopic studies shed light on the mechanism of oxalate oxidase (2006), J. Biol. Chem., 281, 6428-6433.
[Whittaker 2007] Whittaker, M.M.; Pan, H.Y.; Yukl, E.T.; Whittaker, J.W. Burst kinetics and redox transformations of the active site manganese ion in oxalate oxidase: Implications for the catalytic mechanism (2007), J. Biol. Chem., 282, 7011-7023.
[Borowski 2005] Borowski, T.; Bassan, A.; Richards, N.G.; Siegbahn, P.E. Catalytic Reaction Mechanism of Oxalate Oxidase (Germin). A Hybrid DFT Study (2005), J. Chem. Theory Comput., 1, 686-693.
[Chipps 2005] Chipps, T.J.; Gilmore, B.; Myers, J.R.; Stotz, H.U. Relationship between oxalate, oxalate oxidase activity, oxalate sensitivity, and white mold susceptibility in Phaseolus coccineus (2005), Phytopathology, 95, 292-299.
[Turhan 2005] Turhan, H. Salinity response of transgenic potato genotypes expressing the oxalate oxidase gene (2005), Turk. J. Agric. For., 29, 187-195.
[Burrell 2007] Burrell, M.R.; Just, V.J.; Bowater, L.; Fairhurst, S.A.; Requena, L.; Lawson, D.M.; Bornemann, S. Oxalate decarboxylase and oxalate oxidase activities can be interchanged with a specificity switch of up to 282,000 by mutating an active site lid (2007), Biochemistry, 46, 12327-12336.
[Pan 2007] Pan, H.Y.; Whittaker, M.M.; Bouveret, R.; Berna, A.; Bernier, F.; Whittaker, J.W. Characterization of wheat germin (oxalate oxidase) expressed by Pichia pastoris (2007), Biochem. Biophys. Res. Commun., 356, 925-929.
[Bhambi 2007] Bhambi, M.; Pundir, C.S. Immobilization of grain-sorghum (Sorghum bicolor, var. CSH-14) leaf oxalate oxidase on to a modified mica chip and its application in the determination of urinary oxalate (2007), Biotechnol. Appl. Biochem., 47, 125-129.
[Scarpellini 2008] Scarpellini, M.; Gaetjens, J.; Martin, O.J.; Kampf, J.W.; Sherman, S.E.; Pecoraro, V.L. Modeling the resting state of oxalate oxidase and oxalate decarboxylase enzymes (2008), Inorg. Chem., 47, 3584-3593.
[Mao 2007] Mao, J.; Burt, A.J.; Ramputh, A.I.; Simmonds, J.; Cass, L.; Hubbard, K.; Miller, S.; Altosaar, I.; Arnason, J.T. Diverted secondary metabolism and improved resistance to European corn borer (Ostrinia nubilalis) in maize (Zea mays L.) transformed with wheat oxalate oxidase (2007), J. Agric. Food Chem., 55, 2582-2589.
[Zou 2007] Zou, Q.J.; Liu, S.Y.; Dong, X.Y.; Bi, Y.H.; Cao, Y.C.; Xu, Q.; Zhao, Y.D.; Chen, H. In vivo measurements of changes in pH triggered by oxalic acid in leaf tissue of transgenic oilseed rape (2007), Phytochem. Anal., 18, 341-346.
[Welch 2007] Welch, A.J.; Stipanovic, A.J.; Maynard, C.A.; Powell, W.A. The effects of oxalic acid on transgenic Castanea dentata callus tissue expressing oxalate oxidase (2007), Plant Sci., 172, 488-496.
[Dong 2008] Dong, X.; Ji, R.; Guo, X.; Foster, S.J.; Chen, H.; Dong, C.; Liu, Y.; Hu, Q.; Liu, S. Expressing a gene encoding wheat oxalate oxidase enhances resistance to Sclerotinia sclerotiorum in oilseed rape (Brassica napus) (2008), Planta, 228, 331-340.
[Cassland 2010] Cassland, P.; Sjoede, A.; Winestrand, S.; Joensson, L.J.; Nilvebrant, N.O. Evaluation of oxalate decarboxylase and oxalate oxidase for industrial applications (2010), Appl. Biochem. Biotechnol., 161, 255-263.
[Graz 2009] Graz, M.; Jarosz-Wilkolazka, A.; Pawlikowska-Pawlega, B. Abortiporus biennis tolerance to insoluble metal oxides: oxalate secretion, oxalate oxidase activity, and mycelial morphology (2009), Biometals, 22, 401-410.
[Godara 2008] Godara, S.; Pundir, C.S. Urinary & serum oxalate determination by oxalate oxidase immobilized on to affixed arylamine glass beads (2008), Indian J. Med. Res., 127, 370-376.
[Wan 2009] Wan, X.; Tan, J.; Lu, S.; Lin, C.; Hu, Y.; Guo, Z. Increased tolerance to oxidative stress in transgenic tobacco expressing a wheat oxalate oxidase gene via induction of antioxidant enzymes is mediated by H2O2 (2009), Physiol. Plant., 136, 30-44.
[Sathishraj 2012] Sathishraj, R.; Augustin, A. Oxalic acid and oxalate oxidase enzyme in Costus pictus D. Don (2012), Acta Physiol. Plant., 34, 657-667.
[Moussatche 2011] Moussatche, P.; Angerhofer, A.; Imaram, W.; Hoffer, E.; Uberto, K.; Brooks, C.; Bruce, C.; Sledge, D.; Richards, N.G.; Moomaw, E.W. Characterization of Ceriporiopsis subvermispora bicupin oxalate oxidase expressed in Pichia pastoris (2011), Arch. Biochem. Biophys., 509, 100-107.
[Winestrand 2011] Winestrand, S.; Larsson, S.; Cassland, P.; Nilvebrant, N.; J๖nsson, L. Effects of ionic substances in bleaching filtrates and of lignosulfonates on the activity of oxalate oxidase from barley (2011), Eng. Life Sci., 11, 245-252.
[Chauhan 2013] Chauhan, N.; Hooda, V.; Pundir, C. In vitro effects of metal oxide nanoparticles on barley oxalate oxidase (2013), J. Nanopart. Res., 15, 1493.
[Wakabayashi 2011] Wakabayashi, K.; Soga, K.; Hoson, T. Cell wall oxalate oxidase modifies the ferulate metabolism in cell walls of wheat shoots (2011), J. Plant Physiol., 168, 1997-2000.
[Zhang 2010] Zhang, J.; Lai, Y.; Liu, E.; Peng, X. Function of oxalate oxidase (OxO) during coleoptile senescence in rice (Oryza sativa L.) (2010), Plant Physiol. Commun., 46, 1040-1044.
[Moomaw 2013] Moomaw, E.W.; Hoffer, E.; Moussatche, P.; Salerno, J.C.; Grant, M.; Immelman, B.; Uberto, R.; Ozarowski, A.; Angerhofer, A. Kinetic and spectroscopic studies of bicupin oxalate oxidase and putative active site mutants (2013), PLoS ONE, 8, e57933.
[Graz 2016] Graz, M.; Rachwal, K.; Zan, R.; Jarosz-Wilkolazka, A. Oxalic acid degradation by a novel fungal oxalate oxidase from Abortiporus biennis (2016), Acta Biochim. Pol., 63, 595-600.
[Moomaw 2014] Moomaw, E.W.; Uberto, R.; Tu, C. Membrane inlet mass spectrometry reveals that Ceriporiopsis subvermispora bicupin oxalate oxidase is inhibited by nitric oxide (2014), Biochem. Biophys. Res. Commun., 450, 750-754.
[Sakamoto 2015] Sakamoto, A.; Nishimura, T.; Miyaki, Y.; Watanabe, S.; Takagi, H.; Izumi, S.; Shimada, H. In vitro and in vivo evidence for oxalate oxidase activity of a germin-like protein from azalea (2015), Biochem. Biophys. Res. Commun., 458, 536-542.
[Wei 2015] Wei, F.; Hu, J.; Yang, Y.; Hao, Z.; Wu, R.; Tian, B.; Cao, G.; Zang, X. Transgenic Arabidopsis thaliana expressing a wheat oxalate oxidase exhibits hydrogen peroxide related defense response (2015), J. Integr. Agric., 14, 2565-2573.
[Li 2015] Li, X.C.; Liao, Y.Y.; Leung, D.W.; Wang, H.Y.; Chen, B.L.; Peng, X.X.; Liu, E.E. Divergent biochemical and enzymatic properties of oxalate oxidase isoforms encoded by four similar genes in rice (2015), Phytochemistry, 118, 216-223.
[Zhang 2013] Zhang, X.Y.; Nie, Z.H.; Wang, W.J.; Leung, D.W.; Xu, D.G.; Chen, B.L.; Chen, Z.; Zeng, L.X.; Liu, E.E. Relationship between disease resistance and rice oxalate oxidases in transgenic rice (2013), PLoS ONE, 8, e78348.
[Freitas 2017] Freitas, C.D.T.; Freitas, D.C.; Cruz, W.T.; Porfirio, C.T.M.N.; Silva, M.Z.R.; Oliveira, J.S.; Carvalho, C.P.S.; Ramos, M.V. Identification and characterization of two germin-like proteins with oxalate oxidase activity from Calotropis procera latex (2017), Int. J. Biol. Macromol., 105, 1051-1061 .
[Kumar 2018] Kumar, K.; Belur, P. Production of oxalate oxidase from endophytic Ochrobactrum intermedium CL6 (2018), J. Pure Appl. Microbiol., 12, 2327-2336 .
[Goodwin 2017] Goodwin, J.; Rana, H.; Ndungu, J.; Chakrabarti, G.; Moomaw, E. Hydrogen peroxide inhibition of bicupin oxalate oxidase (2017), PLoS ONE, 12, e0177164 .
[Yang 2019] Yang, X.; Yang, J.; Wang, Y.; He, H.; Niu, L.; Guo, D.; Xing, G.; Zhao, Q.; Zhong, X.; Sui, L.; Li, Q.; Dong, Y. Enhanced resistance to sclerotinia stem rot in transgenic soybean that overexpresses a wheat oxalate oxidase (2019), Transgenic Res., 28, 103-114 .
[Verma 2021] Verma, R.; Kaur, J. Expression of barley oxalate oxidase confers resistance against Sclerotinia sclerotiorum in transgenic Brassica juncea cv Varuna (2021), Transgenic Res., 30, 143-154 .